# RUFY3
Type: protein
Organism: Homo sapiens
Identifier: Q7L099
Protein name: Protein RUFY3

Curated causal relations that act on it:
PAK1 (Serine/threonine-protein kinase PAK 1) up-regulates the quantity of RUFY3 by phosphorylation.
  Evidence (PMID 25766321; Homo sapiens): (a) PAK1 phosphorylates RUFY3 in vitro. Taken together, these results indicate that PAK1 can upregulate RUFY3 protein expression.